MNXR202526: reaction in the MetaNetX namespace

Reaction: NADH (MNXM10) + H(+) (MNXM1) + oxaloacetate (MNXM46) + NH4(+) (MNXM729302) = D-aspartate (MNXM1364496) + NAD(+) (MNXM8) + H2O (WATER)
Mass and charge balanced.
Compounds:
- NADH (MNXM10; chebi:57945), C21H27N7O14P2, charge -2, SMILES NC(=O)C1=CN([C@@H]2O[C@H](COP(=O)([O-])OP(=O)([O-])OC[C@H]3O[C@@H](N4C=NC5=C4N=CN=C5N)[C@H](O)[C@@H]3O)[C@@H](O)[C@H]2O)C=CC1
- H(+) (MNXM1; mnx:PROTON), H, charge 1, SMILES [H+]
- oxaloacetate (MNXM46; chebi:16452), C4H2O5, charge -2, SMILES O=C([O-])CC(=O)C(=O)[O-]
- NH4(+) (MNXM729302; chebi:28938), H4N, charge 1, SMILES [H][N+]([H])([H])[H]
- D-aspartate (MNXM1364496; chebi:29990), C4H6NO4, charge -1, SMILES [NH3+][C@H](CC(=O)[O-])C(=O)[O-]
- NAD(+) (MNXM8; chebi:57540), C21H26N7O14P2, charge -1, SMILES NC(=O)C1=CC=C[N+]([C@@H]2O[C@H](COP(=O)([O-])OP(=O)([O-])OC[C@H]3O[C@@H](N4C=NC5=C4N=CN=C5N)[C@H](O)[C@@H]3O)[C@@H](O)[C@H]2O)=C1
- H2O (WATER; mnx:WATER), H2O, charge 0, SMILES [H]O[H]

The same reaction in each source database:
- Rhea 76819: D-aspartate + NAD(+) + H2O = oxaloacetate + NH4(+) + NADH + H(+)
